RHEA:38075: 2-(9Z-octadecenoyl)-glycerol + octadecanoyl-CoA = 1-octadecanoyl-2-(9Z-octadecenoyl)-sn-glycerol + CoA

Left side:
- 2-(9Z-octadecenoyl)-glycerol [2-oleoylglycerol]: CHEBI:73990; formula C21H40O4, charge 0; SMILES CCCCCCCC/C=C\CCCCCCCC(=O)OC(CO)CO
- octadecanoyl-CoA [stearoyl-CoA(4−)]: CHEBI:57394; formula C39H66N7O17P3S, charge -4; SMILES CCCCCCCCCCCCCCCCCC(=O)SCCNC(=O)CCNC(=O)[C@H](O)C(C)(C)COP(=O)([O-])OP(=O)([O-])OC[C@H]1O[C@@H](n2cnc3c(N)ncnc32)[C@H](O)[C@@H]1OP(=O)([O-])[O-]
Right side:
- 1-octadecanoyl-2-(9Z-octadecenoyl)-sn-glycerol [1-octadecanoyl-2-[(9Z)-octadecenoyl]-sn-glycerol]: CHEBI:75468; formula C39H74O5, charge 0; SMILES CCCCCCCC/C=C\CCCCCCCC(=O)O[C@@H](CO)COC(=O)CCCCCCCCCCCCCCCCC
- CoA [coenzyme A(4−)]: CHEBI:57287; formula C21H32N7O16P3S, charge -4; SMILES CC(C)(COP(=O)([O-])OP(=O)([O-])OC[C@H]1O[C@@H](n2cnc3c(N)ncnc32)[C@H](O)[C@@H]1OP(=O)([O-])[O-])[C@@H](O)C(=O)NCCC(=O)NCCS
Reaction SMILES (left to right): CCCCCCCC/C=C\CCCCCCCC(=O)OC(CO)CO.CCCCCCCCCCCCCCCCCC(=O)SCCNC(=O)CCNC(=O)[C@H](O)C(C)(C)COP(=O)([O-])OP(=O)([O-])OC[C@H]1O[C@@H](N2C=NC3=C2N=CN=C3N)[C@H](O)[C@@H]1OP(=O)([O-])[O-]>>CCCCCCCC/C=C\CCCCCCCC(=O)O[C@@H](CO)COC(=O)CCCCCCCCCCCCCCCCC.CC(C)(COP(=O)([O-])OP(=O)([O-])OC[C@H]1O[C@@H](N2C=NC3=C2N=CN=C3N)[C@H](O)[C@@H]1OP(=O)([O-])[O-])[C@@H](O)C(=O)NCCC(=O)NCCS
Status: approved, chemically balanced.
Gene Ontology function: GO:0003846 2-acylglycerol O-acyltransferase activity
Specific form of: a 2-acylglycerol + an acyl-CoA = a 1,2-diacyl-sn-glycerol + CoA (RHEA:32947)

Literature: PMID:12077311
